Automatic matches of the figure's words to Homo sapiens gene names (unchecked): MGP, GAS6, GRP, GLA

Caption: The vitamin K cycle. Vitamin K acts as a coenzyme. The enzyme involved in this reaction is Gamma-Glutamyl-CarboXylase (GGCX) (a). The catalyzed reaction is the carboxylation of glutamic acid residues (Glu) which are transformed into gamma-carboxyglutamic acid (Gla). Warfarin acts as a vitamin K antagonist by blocking two important reactions: vitamin K quinone reductase (b1) and Vitamin K epoxide reductase (VKOR) (b2), resulting in a consequent functional vitamin K deficiency. NADPH dependent quinone reductase (c) is relatively insensitive to the inhibiting action of warfarin and represent an escape pathway for the transformation of vitamin K quinone into vitamin K hydroquinone. MGP: Matrix Gla Protein, Gas6: Growth arrest-specific 6, GRC: Gla-rich protein, BGP: Bone Gla Protein.
Paper: Vitamin K and bone. Maria Fusaro, et al. Clin Cases Miner Bone Metab. 2017 May-Aug;14(2):200-206. PMC5726210, F3
Pathway figure: The vitamin K cycle
